Spdya (MGI:MGI:1918141 )
GO-CAM causal activity model. Organism: Mus musculus.
Gene products: Cdk2, Spdya

Activities in causal order:
1. protein kinase activator activity, enabled by Spdya [PMID 28031483]
   input: Cdk2 [PMID 28031483]
   part of: positive regulation of protein kinase activity [PMID 28031483]

2. protein kinase binding, enabled by Spdya [PMID 28031483]
   input: Cdk2 [PMID 28031483]
   occurs in: testis [PMID 28031483]

3. activity of Spdya [PMID 28031483]
   is causally upstream of or within step 4 (establishment of protein localization to telomere) [PMID 28031483]

4. establishment of protein localization to telomere
   input: Cdk2 [PMID 28031483]

5. activity of Spdya [PMID 28031483]
   is causally upstream of or within telomere capping [PMID 28031483]

6. activity of Spdya [PMID 28031483]
   is causally upstream of or within step 7 (meiotic attachment of telomere to nuclear envelope) [PMID 28031483]

7. meiotic attachment of telomere to nuclear envelope
   occurs in: spermatocyte [PMID 28031483]

8. activity of Spdya [PMID 28031483]
   is causally upstream of or within oogenesis [PMID 28031483]

9. activity of Spdya [PMID 28031483]
   is causally upstream of or within spermatogenesis [PMID 28031483]
Other statements:
- Spdya (located in XY body (part of spermatocyte; existence overlaps pachytene)) [PMID 28031483]
- Spdya (located in chromosome, telomeric region (part of oocyte; existence overlaps pachytene)) [PMID 28031483]
- Spdya (located in chromosome, telomeric region (part of spermatocyte)) [PMID 30718482]
- Spdya (located in chromosome, telomeric region (part of spermatocyte; existence overlaps leptotene; existence overlaps pachytene; existence overlaps zygotene)) [PMID 28031483]
- Spdya (located in nuclear envelope) [PMID 28031483]